Text mining of the figure suggests these Homo sapiens genes: EGFR, KRAS, NRAS, MTG1, ZHX2, ARAF, BRAF, RAF1, MAPK1, MAPK3, MAPK11, MAPK12, MAPK13, MAPK14, MAPK8, MAPK9, MAPK10, GPER1, MERTK, EPHB2

Caption: Targeted treatment of CRC KRAS mutation is the cause of resistance to anti-EGFR treatment, as it leads to constitutive activation of the MAPK signaling pathway and activation of Warburg metabolism. (→promote; --| inhibit)
Paper: Impact of KRAS mutation on the tumor microenvironment in colorectal cancer. Yiru Zhou, et al. Int J Biol Sci. 2024;20(5). PMC10929194, F7
Pathway figure: Targeted treatment of CRC KRAS mutation is the cause of resistance to anti-EGFR treatment, as it leads to constitutive activation of the MAPK signaling pathway and activation of Warburg metabolism
